Pathway: selenocysteinyl-tRNA(Sec) biosynthesis
Organism: Histophilus somni (strain 2336) (Haemophilus somnus)

Class: Aminoacyl-tRNA biosynthesis

Sub-pathway: L-seryl-tRNA(Sec) from L-serine and tRNA(Sec)
Step 1 of 1: Serine--tRNA ligase, gene serS (HSM_1560), UniProt B0UUT7, EC 6.1.1.11
  tRNA(Ser) + L-serine + ATP = L-seryl-tRNA(Ser) + AMP + diphosphate + H(+) [RHEA:12292]
  tRNA(Sec) + L-serine + ATP = L-seryl-tRNA(Sec) + AMP + diphosphate + H(+) [RHEA:42580]
  Location: Cytoplasm
  Function: Catalyzes the attachment of serine to tRNA(Ser). Is also able to aminoacylate tRNA(Sec) with serine, to form the misacylated tRNA L-seryl-tRNA(Sec), which will be further converted into selenocysteinyl-tRNA(Sec).
  Evidence for the pathway: by sequence model
